EC 1.1.3.10: pyranose oxidase (BRENDA) (part 8 of 10)
Reaction: D-glucose + O2 = 2-dehydro-D-glucose + H2O2

kcat/KM (continued):
- 8.2 mM-1 s-1 for D-glucose (mutant enzyme F454N, using O2 as cosubstrate, in 50 mM KH2PO4 buffer (pH 6.5), at 30°C); Trametes ochracea [Spadiut 2010a]
- 8.6 mM-1 s-1 for D-glucose (wild type enzyme, in 50 mM sodium phosphate (pH 7.0), at 4°C); Trametes ochracea [Pitsawong 2010]
- 8.83 mM-1 s-1 for D-glucose (mutant enzyme H450G/E542K/V546C, in 50 mM phosphate buffer (pH 6.5) at 60°C); Trametes ochracea [Spadiut 2010b]
- 9.4 mM-1 s-1 for 1,4-benzoquinone (pH 6.5, 30°C, recombinant enzyme); Aspergillus oryzae [Pisanelli 2012]
- 91.8 mM-1 s-1 for 2-methyl-1,4-benzoquinone (pH 6.5, 30°C, recombinant enzyme); Aspergillus nidulans [Pisanelli 2012]
- 940 mM-1 s-1 for 1,4-benzoquinone (mutant enzyme H450Q, using D-glucose as cosubstrate, in 50 mM KH2PO4 buffer (pH 6.5), at 30°C); Trametes ochracea [Spadiut 2010a]

Specific activity:
- comparative characterization of pyranose 2-oxidase from Trametes ochracea and Trametes pubescens, 93.4% identity of amino acid sequences observed, specific activity of pyranose 2-oxidase from Trametes pubescens eight times higher than that from Trametes ochracea, pyranose 2-oxidase ctivity determined in a peroxidase-coupled assay, site-directed recombination performed, pyranose 2-oxidases of Trametes pubescens shown to exhibit a unique trait regarding protein folding at growth temperature of 28°C; Trametes pubescens [Maresova 2007]
- comparative characterization of pyranose 2-oxidase from Trametes ochracea and Trametes pubescens, enzyme activity determined by the formation of H2O2 in a peroxidase-coupled assay, inclusion body formation and specific activity of pyranose 2-oxidases in Escherichia coli harbouring chimeric plasmid constructs, site-directed recombination; Trametes ochracea [Maresova 2007]
- complete oxidation of D-glucose using pyranose oxidase as the synthesizing biocatalyst and laccase for redox mediator regeneration is described quantitatively to increase both stability and productivity; Trametes ochracea [Van Hecke 2009]
- heterologously expressed enzyme yields 15 U enzyme activity per ml culture, 15 U substrate glucose, 2,2-azinobis(3-ethylbenzthiazolinesulfonic acid) assay, pH 6.5, 25°C; Gloeophyllum trabeum [Dietrich 2009]
- kinetic parameters measured at batch conversion experiments of wild-type pyranose oxidase and mutant T169G/E542K/V546C; Trametes ochracea [Spadiut 2009a]
- pyranose 2-oxidase-based biosensor system, electrical wiring of different types of pyranose oxidase with an osmium redox polymer on graphite electrodes, optimization studies using glucose as substrate, biosensors with best characteristics in terms of linear range, detection limit and sensitivity used for analyzing selectivity for different sugar substrates; Trametes ochracea [Tasca 2007]
- report on immobilization of pyranose 2-oxidase on agarose or acrylic resins using different coupling methods, enzyme activity determined by a peroxidase-coupled assay or by measuring initial rate of oxygen consumption, molecular properties of immobilized enzymes and binding capacities summarized; Trametes ochracea [Sukyai 2008]
- 0.011 µmol/min/mg; Trametes cinnabarinus [Izumi 1990b]
- 0.12 µmol/min/mg; Polyporus obtusus [Izumi 1990b]
- 0.14 µmol/min/mg; Irpex lacteus [Izumi 1990b]
- 0.19 µmol/min/mg; Auricularia polytricha [Izumi 1990b]
- 0.22 µmol/min/mg; Gloeophyllum sepiarium [Izumi 1990b]
- 0.27 µmol/min/mg (V546C/T169G/L537W mutant, substrate D-glucose (constant O2 concentration), activity determined spectrophotometrically at 420nm by measuring formation of H2O2 with a horse-radish peroxidase-coupled assay using 2,2' azinobis(3-ethylbenzthiazolinesulfonic acid) as the chromogen, 30°C, pH 6.5); Trametes ochracea [Spadiut 2009c]
- 0.31 µmol/min/mg (unpurified enzyme, at pH 6.5 and 25°C); Irpex lacteus [Ai 2014]
- 0.34 µmol/min/mg (V546C/T169G/L537W mutant, substrate D-galactose (constant O2 concentration), activity determined spectrophotometrically at 420nm by measuring formation of H2O2 with a horse-radish peroxidase-coupled assay using 2,2' azinobis(3-ethylbenzthiazolinesulfonic acid) as the chromogen, 30°C, pH 6.5); Trametes ochracea [Spadiut 2009c]
- 0.38 µmol/min/mg (V546C/T169G mutant, substrate D-galactose (constant O2 concentration), activity determined spectrophotometrically at 420nm by measuring formation of H2O2 with a horse-radish peroxidase-coupled assay using 2,2' azinobis(3-ethylbenzthiazolinesulfonic acid) as the chromogen, 30°C, pH 6.5); Trametes ochracea [Spadiut 2009c]
- 0.43 µmol/min/mg (V546C/T169G mutant, substrate D-glucose (constant O2 concentration), activity determined spectrophotometrically at 420nm by measuring formation of H2O2 with a horse-radish peroxidase-coupled assay using 2,2' azinobis(3-ethylbenzthiazolinesulfonic acid) as the chromogen, 30°C, pH 6.5); Trametes ochracea [Spadiut 2009c]
- 0.58 µmol/min/mg (purified recombinant His-tagged enzyme, pH 6.5, 30°C); Aspergillus oryzae [Pisanelli 2012]
- 0.63 µmol/min/mg; Trametes versicolor [Izumi 1990b]
- 0.81 µmol/min/mg; Basidiomycota [Izumi 1990b]
- 1.16 µmol/min/mg (purified recombinant His-tagged enzyme, pH 6.5, 30°C); Aspergillus nidulans [Pisanelli 2012]
- 10.2 µmol/min/mg (mutant K312E, pH 6.5, 30°C); Trametes sp. [Li 2018]
- 10.4 µmol/min/mg; Phlebiopsis gigantea [Danneel 1993]
- 103 µmol/min/mg (V546C/T169G/L537W mutant, substrate 1,4-benzoquinone (constant D-galactose concentration, 100 mM), activity determined spectrophotometrically at 420nm by measuring formation of H2O2 with a horse-radish peroxidase-coupled assay using 2,2' azinobis(3-ethylbenzthiazolinesulfonic acid) as the chromogen, 30°C, pH 6.5); Trametes ochracea [Spadiut 2009c]
- 12 µmol/min/mg; Trametes ochracea [Leitner 2001]
- 12.8 µmol/min/mg (D-glucose as substrate); Polyporus obtusus [Janssen 1975, Ruelius 1968]
- 13.4 µmol/min/mg (mutant enzyme E540K with a C-terminal His6-tag); Phlebiopsis gigantea [Bastian 2005]
- 15.5 µmol/min/mg; Phanerodontia chrysosporium [Volc 1988]
- 189 µmol/min/mg (V546C/T169G mutant, substrate 1,4-benzoquinone (constant D-galactose concentration, 100 mM), activity determined spectrophotometrically at 420nm by measuring formation of H2O2 with a horse-radish peroxidase-coupled assay using 2,2' azinobis(3-ethylbenzthiazolinesulfonic acid) as the chromogen, 30°C, pH 6.5); Trametes ochracea [Spadiut 2009c]
- 2.4 µmol/min/mg (mutant T166A/E539K, pH 6.5, 30°C); Trametes sp. [Li 2018]
- 2.74 µmol/min/mg (recombinant wild-type enzyme); Phlebiopsis gigantea [Bastian 2005]
- 221 µmol/min/mg (V546C/T169G mutant, substrate ferricenium hexafluorophosphate (constant D-glucose concentration, 100 mM), activity determined spectrophotometrically at 420nm by measuring formation of H2O2 with a horse-radish peroxidase-coupled assay using 2,2' azinobis(3-ethylbenzthiazolinesulfonic acid) as the chromogen, 30°C, pH 6.5); Trametes ochracea [Spadiut 2009c]
- 24.1 µmol/min/mg (V546C/T169G/L537W mutant, substrate 1,4-benzoquinone (constant D-glucose concentration, 100 mM), activity determined spectrophotometrically at 420nm by measuring formation of H2O2 with a horse-radish peroxidase-coupled assay using 2,2' azinobis(3-ethylbenzthiazolinesulfonic acid) as the chromogen, 30°C, pH 6.5); Trametes ochracea [Spadiut 2009c]
- 246 µmol/min/mg (V546C/E542K mutant, substrate ferricenium hexafluorophosphate (constant D-glucose concentration, 100 mM), activity determined spectrophotometrically at 420nm by measuring formation of H2O2 with a horse-radish peroxidase-coupled assay using 2,2' azinobis(3-ethylbenzthiazolinesulfonic acid) as the chromogen, 30°C, pH 6.5); Trametes ochracea [Spadiut 2009c]
- 25.8 µmol/min/mg; Tricholoma matsutake [Takakura 2003]
- 261 µmol/min/mg (V546C/T169G mutant, substrate ferricenium hexafluorophosphate (constant D-galactose concentration, 100 mM), activity determined spectrophotometrically at 420nm by measuring formation of H2O2 with a horse-radish peroxidase-coupled assay using 2,2' azinobis(3-ethylbenzthiazolinesulfonic acid) as the chromogen, 30°C, pH 6.5); Trametes ochracea [Spadiut 2009c]
- 30.9 µmol/min/mg; Trametes versicolor [Machida 1984]
- 31 µmol/min/mg; Phanerodontia chrysosporium [Artolozaga 1997]
- 33.3 µmol/min/mg (purified enzyme); Basidiomycota [Izumi 1990a]
- 4.4 µmol/min/mg (D-xylose as substrate); Polyporus obtusus [Ruelius 1968]
- 42.1 µmol/min/mg (V546C/T169G mutant, substrate 1,4-benzoquinone (constant D-glucose concentration, 100 mM), activity determined spectrophotometrically at 420nm by measuring formation of H2O2 with a horse-radish peroxidase-coupled assay using 2,2' azinobis(3-ethylbenzthiazolinesulfonic acid) as the chromogen, 30°C, pH 6.5); Trametes ochracea [Spadiut 2009c]
- 5.3 µmol/min/mg (mutant E359K, pH 6.5, 30°C); Trametes sp. [Li 2018]
- 5.54 µmol/min/mg (V546C/E542K mutant, substrate ferricenium hexafluorophosphate (constant D-galactose concentration, 100 mM), activity determined spectrophotometrically at 420nm by measuring formation of H2O2 with a horse-radish peroxidase-coupled assay using 2,2' azinobis(3-ethylbenzthiazolinesulfonic acid) as the chromogen, 30°C, pH 6.5); Trametes ochracea [Spadiut 2009c]
- 51.9 µmol/min/mg (V546C/T169G/L537W mutant, substrate ferricenium hexafluorophosphate (constant D-galactose concentration, 100 mM), activity determined spectrophotometrically at 420nm by measuring formation of H2O2 with a horse-radish peroxidase-coupled assay using 2,2' azinobis(3-ethylbenzthiazolinesulfonic acid) as the chromogen, 30°C, pH 6.5); Trametes ochracea [Spadiut 2009c]
- 56.4 µmol/min/mg (V546C/T169G/L537W mutant, substrate ferricenium hexafluorophosphate (constant D-glucose concentration, 100 mM), activity determined spectrophotometrically at 420nm by measuring formation of H2O2 with a horse-radish peroxidase-coupled assay using 2,2' azinobis(3-ethylbenzthiazolinesulfonic acid) as the chromogen, 30°C, pH 6.5); Trametes ochracea [Spadiut 2009c]
- 6.13 µmol/min/mg (V546C/E542K mutant, substrate D-galactose (constant O2 concentration), activity determined spectrophotometrically at 420nm by measuring formation of H2O2 with a horse-radish peroxidase-coupled assay using 2,2' azinobis(3-ethylbenzthiazolinesulfonic acid) as the chromogen, 30°C, pH 6.5); Trametes ochracea [Spadiut 2009c]
- 6.2 µmol/min/mg (mutant K312E/E539K, pH 6.5, 30°C); Trametes sp. [Li 2018]
- 6.4 µmol/min/mg (wild-type, pH 6.5, 30°C); Trametes sp. [Li 2018]
- 664 µmol/min/mg (V546C/E542K mutant, substrate 1,4-benzoquinone (constant D-glucose concentration, 100 mM), activity determined spectrophotometrically at 420nm by measuring formation of H2O2 with a horse-radish peroxidase-coupled assay using 2,2' azinobis(3-ethylbenzthiazolinesulfonic acid) as the chromogen, 30°C, pH 6.5); Trametes ochracea [Spadiut 2009c]
- 8.15 µmol/min/mg (purified enzyme); Phlebiopsis gigantea [Schaefer 1996]
- 8.5 µmol/min/mg (purified enzyme, at pH 5.0 and 25°C); Polyporus obtusus [Koths 1992]
- 8.6 µmol/min/mg (D-gluconolactone as substrate); Polyporus obtusus [Ruelius 1968]
- 8.64 µmol/min/mg (after 27.9fold purification, at pH 6.5 and 25°C); Irpex lacteus [Ai 2014]
- 82.2 µmol/min/mg (V546C/E542K mutant, substrate 1,4-benzoquinone (constant D-galactose concentration, 100 mM), activity determined spectrophotometrically at 420nm by measuring formation of H2O2 with a horse-radish peroxidase-coupled assay using 2,2' azinobis(3-ethylbenzthiazolinesulfonic acid) as the chromogen, 30°C, pH 6.5); Trametes ochracea [Spadiut 2009c]
- 82.2 µmol/min/mg (V546C/E542K mutant, substrate D-glucose (constant O2 concentration), activity determined spectrophotometrically at 420nm by measuring formation of H2O2 with a horse-radish peroxidase-coupled assay using 2,2' azinobis(3-ethylbenzthiazolinesulfonic acid) as the chromogen, 30°C, pH 6.5); Trametes ochracea [Spadiut 2009c]
- 9.4 µmol/min/mg (L-sorbose as substrate); Polyporus obtusus [Ruelius 1968]

Function:
- comparison the P2O active site in H167A, T169S or T169S-acetate complex with wild-type P2O-acetate complex, molecuar dynamics and spectroscopic analysi, detailed overview; Trametes ochracea [Taniguchi 2012]
- flavin oxidation occurs via different pathways depending on the pH of the environment. At pH values lower than 8.0, the reduced enzyme reacts with O2 to form a C4a-hydroperoxyflavin intermediate, leading to elimination of H2O2. At pH 8.0 and higher, the majority of the reduced enzyme reacts with O2 via a pathway that does not allow detection of the C4a-hydroperoxyflavin, and flavin oxidation occurs with decreased rate constants upon the rise in pH. The switching between the two modes of enzyme oxidation is controlled by protonation of a group which has a pKa of 7.6, stopped-flow spectrophotometry, overview; Trametes ochracea [Prongjit 2013]
- redox potential of wild-type and mutant enzymes, overview; Trametes ochracea [Wongnate 2011]
- substrate recognition loop, active-site protein interactions for D-glucose, and structural determinants of the productive glucose C2-oxidation mode, detailed overview; Trametes ochracea [Tan 2011]
- evolution (the enzyme belongs to the glucose-methanol-choline (GMC) oxidoreductase superfamily); Trametes ochracea [Wongnate 2011]
- evolution (the enzyme belongs to the glucose-methanol-choline (GMC) oxidoreductase superfamily, comparison of P2O and other enzymes in the GMC family, overview. Although all of the GMC enzymes share similar structural folding and use the hydride transfer mechanism for flavin reduction, they appear to have subtle differences in the fine-tuned details of how they catalyze substrate oxidation); Trametes ochracea [Wongnate 2013]
- physiological function (pyranose 2-oxidase, rather than glucose 1-oxidase, represents a major source of sugar-derived H2O2 under the culture conditions used); Phanerodontia chrysosporium [Volc 1996]

Localisation:
- extracellular; Phanerodontia chrysosporium [de Koker 2004]
- intracellular; Trametes ochracea [Hallberg 2004]
- periplasm (hyphal periplasmic space); Trametes ochracea [Tan 2011]
- periplasmic space (hypha); Phanerodontia chrysosporium, Mucidula mucida [Giffhorn 2000]

Source tissue:
- culture supernatant; Trametes ochracea, Trametes pubescens [Maresova 2007]
- fruit body; Tricholoma matsutake [Takakura 2003]
- hypha; Phanerodontia chrysosporium, Mucidula mucida [Giffhorn 2000]
- mycelium; Trametes ochracea, Polyporus obtusus, Irpex lacteus, Phanerodontia chrysosporium [Hallberg 2004, Koths 1992, Ai 2014, Volc 1996]
- solid substrate culture; Phanerodontia chrysosporium [de Koker 2004]

Post-translational modification:
- glycoprotein (0.7% carbohydrate); Basidiomycota [Izumi 1990a]
- no glycoprotein; Phanerodontia chrysosporium [de Koker 2004]

Variants:
- comparison the P2O active site in H167A, T169S or T169S-acetate complex with wild-type P2O-acetate complex, molecuar dynamics and spectroscopic analysi, detailed overview; Trametes ochracea [Taniguchi 2012]
- mutagenesis of Phe454 and Tyr456 results in inactive enzymes, indicating that this region is functionally important for P2O; Trametes ochracea [Wongnate 2013]
- redox potential of wild-type and mutant enzymes, overview. Single mutants of H548 result in mixed populations of noncovalently bound and covalently linked FAD. Double mutants containing H167A are constructed, in which the covalent histidyl-FAD linkage is removed in addition to having the H548 mutation; Trametes ochracea [Wongnate 2011]
- the deletion mutant DELTA454-456 shows 6fold lower kcat (D-galactose/O2), and 0.8fold elevated Km (D-galactose) value compared to the wild type enzyme; Trametes ochracea [Spadiut 2010a]
- D452A/R472A (the mutant shows drastic effects on the binding constant for D-glucose); Trametes ochracea [Tan 2011]
- E539K (increase in catalytic activity, shift in optimum temperature by 10 degrees); Trametes sp. [Li 2018]
- E540K (mutant with increased thermo- and pH-stability compared with wild-type, concomitantly with increased catalytic efficiencies (turnover number/KM-value) for D-xylose and L-sorbose); Phlebiopsis gigantea [Bastian 2005]
- E542K (inserted into plasmid pCL22); Trametes ochracea [Tasca 2007]
- E542K (mutant, analysis of kinetic parameters); Trametes ochracea [Spadiut 2009b]
- E542K (the mutant is characterized by reduced KM values for both D-glucose and D-galactose and significantly increased stability); Trametes ochracea [Spadiut 2010b]
- E542R (mutant, analysis of kinetic parameters); Trametes ochracea [Spadiut 2009b]
- F454A (the mutant shows about 40fold reduced catalytic efficiency compared to the wild type enzyme); Trametes ochracea [Halada 2016]
- F454A/S455A/Y456A (the mutant shows decreased catalytic efficiency for D-glucose/O2 compared to the wild type enzyme); Trametes ochracea [Spadiut 2010a]
- F454A/Y456A (the mutant shows decreased catalytic efficiency for D-glucose/O2 compared to the wild type enzyme); Trametes ochracea [Spadiut 2010a]
- F454N (the apparent kcat value with D-glucose and O2 (fixed at a concentration of 0.256 mM, air saturation) as substrates decreases dramatically compared to the wild type enzyme); Trametes ochracea [Spadiut 2010a]
- F454N (the mutant shows decreased catalytic efficiency for D-glucose/O2 compared to the wild type enzyme); Trametes ochracea [Spadiut 2010a]
- F454P (the mutant shows strongly decreased catalytic efficiency for D-glucose/O2 compared to the wild type enzyme); Trametes ochracea [Spadiut 2010a]
- F454Y (the mutant shows about 3.5fold reduced catalytic efficiency compared to the wild type enzyme); Trametes ochracea [Halada 2016]
- H167A (FAD-deficient mutant); Trametes ochracea [Tan 2010]
- H167A (site-directed mutagenesis, reductive activity of the mutant is highly reduced compared to the wild-type enzyme, the mutation ablates the covalent histidyl-FAD linkage. The H167A mutant enzyme oxidizes D-glucose regiospecifically at the C2 position, similarly to the wild-type enzyme, but noncovalent flavin in H167A mainly decreases the flavin reduction rate constant by 22fold); Trametes ochracea [Wongnate 2011]
- H167A (site-directed mutagenesis, reductive activity of the mutant is highly reduced compared to the wild-type enzyme, the mutation ablates the covalent histidyl-FAD linkage. The H167A mutant enzyme oxidizes D-glucose regiospecifically at the C2 position, similarly to the wild-type enzyme, but noncovalent flavin in H167A mainly decreases the flavin reduction rate constant by 22fold. In the crystal complex of the H167A mutant and 2FG (C3 oxidation), the substrate-recognition loop swings further away from the active site to assume the open conformation, whereas in the C2 oxidation complex of the H167A mutant and 3FG, the gating segment (residues 452-456) swings towards the active site to provide a binding pocket for the substrate); Trametes ochracea [Wongnate 2013]
- H167A (site-directed mutagenesis, the covalent linkag of the isoalloxazine ring of the cofactor FAD to His167 is destroyed, molecular dynamics, overview); Trametes ochracea [Taniguchi 2012]
- H167A (the P2O mutant in complex with the slow substrate 2-deoxy-2-fluoro-D-glucose shows a substrate-binding mode compatible with oxidation at C3. To accommodate the sugar, a gating segment, 454FSY456, in the substrate recognition loop partly unfolded to create a spacious and more polar active site that is distinct from the closed state of P2O. With 3-deoxy-3-fluoro-D-glucose the mutant prefers C2 oxidation, crystal structure of the ordered complex of P2O H167A with at 1.35 A resolution, overview); Trametes ochracea [Tan 2011]
- H167A (the mutant catalyzes the oxidation of D-glucose regiospecifically at the C2 position. The rate constant of flavin reduction decreases about 22fold compared to that of the wild type enzyme); Trametes ochracea [Sucharitakul 2010]
- H167A (the mutant exhibits reduced D-glucose conversion and no D-galactose conversion activity); Trametes ochracea [Tan 2014]
- H167A/H548A (site-directed mutagenesis, reductively inactive mutant, contains noncovalently linked FAD); Trametes ochracea [Wongnate 2011, Wongnate 2013]
- H167A/H548D (site-directed mutagenesis, reductively inactive mutant, contains noncovalently linked FAD); Trametes ochracea [Wongnate 2011, Wongnate 2013]
- H167A/H548N (site-directed mutagenesis, reductively inactive mutant, contains noncovalently linked FAD); Trametes ochracea [Wongnate 2011, Wongnate 2013]
- H167A/H548R (site-directed mutagenesis, reductive activity of the mutant is reduced compared to the wild-type enzyme, contains noncovalently linked FAD, highest reductive activity at pH 10.5); Trametes ochracea [Wongnate 2013]
- H167A/H548R (site-directed mutagenesis, reductively inactive mutant, contains noncovalently linked FAD); Trametes ochracea [Wongnate 2011]
- H167A/H548S (site-directed mutagenesis, reductively inactive mutant, contains noncovalently linked FAD); Trametes ochracea [Wongnate 2011, Wongnate 2013]
- H169S (site-directed mutagenesis, spectroscopic analysis and molecular dynamics of the T169S P2O-acetate complex); Trametes ochracea [Taniguchi 2012]
- H450G (the mutant exhibits reduced D-glucose conversion and improved D-galactose conversion activity); Trametes ochracea [Tan 2014]
- H450G (the mutant shows a 3.6fold decrease in KM together with a 1.4fold increase in kcat for its substrate D-galactose and an overall improvement in the catalytic efficiency by a factor of 5 compared to the wild type enzyme); Trametes ochracea [Spadiut 2010b]
- H450G/E542K/V546C (mutant shows catalytic efficiency for its substrate D-galactose that is increased 1.2fold compared to the wild type enzyme while kcat/KM for D-glucose is decreased to 17% of its original value); Trametes ochracea [Spadiut 2010b]
- H450G/V546C (mutant with increased activity with D-galactose, high activity with D-glucose, and considerably increased stability for the latter variant); Trametes ochracea [Spadiut 2010b]
- H450G/V546C (the mutant exhibits reduced D-glucose conversion and improved D-galactose conversion activity); Trametes ochracea [Tan 2014]
- H450Q (the turnover number for the electron donor/acceptor substrate pair D-galactose/O2 is comparable to that of the wild type enzyme); Trametes ochracea [Spadiut 2010a]
- H548A (partially FAD-deficient mutant); Trametes ochracea [Tan 2010]
- H548A (site-directed mutagenesis, reductive activity of the mutant is reduced compared to the wild-type enzyme, contains noncovalently and covalently linked FAD); Trametes ochracea [Wongnate 2011, Wongnate 2013]
- H548D (site-directed mutagenesis, reductive activity of the mutant is reduced compared to the wild-type enzyme, contains noncovalently and covalently linked FAD); Trametes ochracea [Wongnate 2011, Wongnate 2013]
- H548I (mutant, analysis of kinetic parameters); Trametes ochracea [Salaheddin 2009]
- H548N (partially FAD-deficient mutant); Trametes ochracea [Tan 2010]
- H548N (site-directed mutagenesis, reductive activity of the mutant is reduced compared to the wild-type enzyme, contains noncovalently and covalently linked FAD); Trametes ochracea [Wongnate 2011, Wongnate 2013]
- H548R (mutant, analysis of kinetic parameters); Trametes ochracea [Salaheddin 2009]
- H548R (site-directed mutagenesis, reductive activity of the mutant is slightly reduced compared to the wild-type enzyme, contains some noncovalently and mostly covalently linked FAD); Trametes ochracea [Wongnate 2011, Wongnate 2013]
- H548S (site-directed mutagenesis, reductive activity of the mutant is reduced compared to the wild-type enzyme, contains noncovalently and covalently linked FAD); Trametes ochracea [Wongnate 2011, Wongnate 2013]
- K312E (increase in catalytic activity); Trametes sp. [Li 2018]
- K312E (mutant enzyme with significant improvements with respect to the ratio of turnover number to Km-value for D-glucose (5.3fold), methyl-beta-D-glucoside (2.0fold), D-galactose (4.8fold), D-xylose (59.9fold), and L-sorbose (69.9fold) compared with wild-type P2Ox); Phlebiopsis gigantea [Bastian 2005]
- K312E/E539K (increase in catalytic activity, shift in optimum temperature by 10 degrees); Trametes sp. [Li 2018]
- L537G (mutant, analysis of kinetic parameters); Trametes ochracea [Spadiut 2009b]
- L537G/E542K (mutant, analysis of kinetic parameters); Trametes ochracea [Spadiut 2009b]
- L537G/E542R (mutant, analysis of kinetic parameters); Trametes ochracea [Spadiut 2009b]
- L537W (mutant, analysis of kinetic parameters); Trametes ochracea [Spadiut 2009b]
- L537W/E542K (mutant, analysis of kinetic parameters); Trametes ochracea [Spadiut 2009b]
- L537W/E542R (mutant, analysis of kinetic parameters); Trametes ochracea [Spadiut 2009b]
- L545C (pre-steady-state kinetics of the oxidative half-reaction show higher kinetic constants as compared to the wild-type. The variant immobilized on glassy carbon electrodes displays high catalytic efficiency. L545C performs best among the variants studied); Trametes ochracea [Abrera 2020]
- L545C (the mutant shows 19% of wild type activity); Trametes ochracea [Brugger 2014]
- L547R (pre-steady-state kinetics of the oxidative half-reaction show higher kinetic constants as compared to the wild-type. The variant immobilized on glassy carbon electrodes displays high catalytic efficiency); Trametes ochracea [Abrera 2020]
- L547R (the mutant shows 0.99% of wild type activity); Trametes ochracea [Brugger 2014]
- N593C (the mutant shows 0.058% of wild type activity); Trametes ochracea [Brugger 2014]
- N593C (the mutant shows a complete loss of the oxidase function with full preservation of substrate (dehydrogenase) activity); Trametes ochracea [Brugger 2016]
- N593H (site-directed mutagenesis, the enzyme contains a covalently linked FAD, similar to the wild-type enzyme); Trametes ochracea [Wongnate 2011, Wongnate 2013]
- N593R (mutant, analysis of kinetic parameters); Trametes ochracea [Salaheddin 2009]
- Q448C (mutant, analysis of kinetic parameters); Trametes ochracea [Salaheddin 2009]
- Q448H (pre-steady-state kinetics of the oxidative half-reaction show higher kinetic constants as compared to the wild-type. The variant immobilized on glassy carbon electrodes displays high catalytic efficiency); Trametes ochracea [Abrera 2020]
- Q448H (the mutant shows 1.5% of wild type activity); Trametes ochracea [Brugger 2014]
- Q448N (mutant, analysis of kinetic parameters); Trametes ochracea [Salaheddin 2009]
- Q448S (mutant, analysis of kinetic parameters); Trametes ochracea [Salaheddin 2009]
- R472G (mutant, analysis of kinetic parameters); Trametes ochracea [Salaheddin 2009]
- R472L (mutant, analysis of kinetic parameters); Trametes ochracea [Salaheddin 2009]
- T166A/E539K (increase in catalytic activity); Trametes sp. [Li 2018]
- T166R (pre-steady-state kinetics of the oxidative half-reaction show higher kinetic constants as compared to the wild-type. The variant immobilized on glassy carbon electrodes displays high catalytic efficiency); Trametes ochracea [Abrera 2020]
- T166R (the mutant shows 39% of wild type activity); Trametes ochracea [Brugger 2014]
- T169A (FAD-deficient mutant); Trametes ochracea [Tan 2010]
- T169A (site-directed mutagenesis, the hydrogen bond between Thr169 and the N5 atom of FAD is absent in the mutant.The kinetic mechanism of the T169A mutant with D-glucose or D-galactose indicates that a 2-keto-sugar product remains bound at the active site during the oxidative half-reaction); Trametes ochracea [Wongnate 2013]
- T169A (site-directed mutagenesis, the hydrogen bond between residue 169 and the N5 atom of FAD is absent, resulting in a change in the kinetic mechanism to one that consists of a ternary complex); Trametes ochracea [Prongjit 2013]
- T169A (the mutant shows severely decreased catalytic efficiency for D-glucose and D-galactose compared to the wild type enzyme); Trametes ochracea [Pitsawong 2010]
- T169G (mutant, analysis of kinetic parameters); Trametes ochracea [Salaheddin 2009]
- T169G (site-directed mutagenesis); Trametes ochracea [Wongnate 2013]
- T169G (the FAD content of the mutant enzyme is similar to the wild type enzyme); Trametes ochracea [Tan 2010]

References:
[Izumi 1990a] Izumi, Y.; Furuya, Y.; Yamada, H. Purification and properties of pyranose oxidase from Basidiomycetous fungus No. 52 (1990), Agric. Biol. Chem., 54, 1393-1399.
[Izumi 1990b] Izumi, Y.; Furuya, Y.; Yamada, H. Isolation of a new pyranose oxidase producing Basidiomycete (1990), Agric. Biol. Chem., 54, 799-801.
[Volc 1988] Volc, J.; Eriksson, K.E. Pyranose 2-oxidase from Phanerochaete chrysosporium (1988), Methods Enzymol., 161, 316-322.
[Machida 1984] Machida, Y.; Nakanishi, T. Purification and properties of pyranose oxidase from Coriolus versicolor (1984), Agric. Biol. Chem., 48, 2463-2470.
[Janssen 1975] Janssen, F.W.; Ruelius, H.W. Pyranose oxidase from Polyporus obtusus (1975), Methods Enzymol., 41B, 170-173.
[Ruelius 1968] Ruelius, H.W.; Kerwin, R.M.; Janssen, F.W. Carbohydrate oxidase, a novel enzyme from Polyporus obtusus. I. Isolation and purification (1968), Biochim. Biophys. Acta, 167, 493-500.
[Danneel 1993] Danneel, H.J.; Rossner, E.; Zeeck, A.; Giffhorn, F. Purification and characterization of a pyranose oxidase from the basidiomycete Peniophora gigantea and chemical analyses of its reaction products (1993), Eur. J. Biochem., 214, 795-802.
[Artolozaga 1997] Artolozaga, M.J.; Kubatova, E.; Volc, J.; Kalisz, H.M. Pyranose 2-oxidase from Phanerochaete chrysosporium - further biochemical characterization (1997), Appl. Microbiol. Biotechnol., 47, 508-514.
[Giffhorn 2000] Giffhorn, F. Fungal pyranose oxidases: occurrence, properties and biotechnical applications in carbohydrate chemistry (2000), Appl. Microbiol. Biotechnol., 54, 727-740.
[Schaefer 1996] Schaefer, A.; Bieg, S.; Huwig, A.; Kohring, G.W.; Giffhorn, F. Purification by immunoaffinity chromatography, characterization, and structural analysis of a thermostable pyranose oxidase from the white rot fungus Phlebiopsis gigantea (1996), Appl. Environ. Microbiol., 62, 2586-2592.
[Leitner 2001] Leitner, C.; Volc, J.; Haltrich, D. Purification and characterization of pyranose oxidase from the white rot fungus Trametes multicolor (2001), Appl. Environ. Microbiol., 67, 3636-3644.
[de Koker 2004] de Koker, T.H.; Mozuch, M.D.; Cullen, D.; Gaskell, J.; Kersten, P.J. Isolation and purification of pyranose 2-oxidase from and characterization of gene structure and regulation (2004), Appl. Environ. Microbiol., 70, 5794-5800.
[Bastian 2005] Bastian, S.; Rekowski, M.J.; Witte, K.; Heckmann-Pohl, D.M.; Giffhorn, F. Engineering of pyranose 2-oxidase from Peniophora gigantea towards improved thermostability and catalytic efficiency (2005), Appl. Microbiol. Biotechnol., 67, 654-663.
[Takakura 2003] Takakura, Y.; Kuwata, S. Purification, characterization, and molecular cloning of a pyranose oxidase from the fruit body of the basidiomycete,Tricholoma matsutake (2003), Biosci. Biotechnol. Biochem., 67, 2598-2607.
[Hallberg 2004] Hallberg, B.M.; Leitner, C.; Haltrich, D.; Divne, C. Crystal structure of the 270 kDa homotetrameric lignin-degrading enzyme pyranose 2-oxidase (2004), J. Mol. Biol., 341, 781-796.
[Tasca 2007] Tasca, F.; Timur, S.; Ludwig, R.; Haltrich, D.; Volc, J.; Antiochia, R.; Gorton, L. Amperometric biosensors for detection of sugars based on the electrical wiring of different pyranose oxidases and pyranose dehydrogenases with osmium redox polymer on graphite electrodes (2007), Electroanalysis, 19, 294-302.
[Maresova 2007] Maresova, H.; Palyzova, A.; Kyslik, P. The C-terminal region controls correct folding of genus Trametes pyranose 2-oxidases (2007), J. Biotechnol., 130, 229-235.
[Sukyai 2008] Sukyai, P.; Rezic, T.; Lorenz, C.; Mueangtoom, K.; Lorenz, W.; Haltrich, D.; Ludwig, R. Comparing soluble and co-immobilized catalysts for 2-ketoaldose production by pyranose 2-oxidase and auxiliary enzymes (2008), J. Biotechnol., 135, 281-290.
[Van Hecke 2009] Van Hecke, W.; Salaheddin, C.; Ludwig, R.; Dewulf, J.; Haltrich, D.; Van Langenhove, H. Biocatalytic cascade oxidation using laccase for pyranose 2-oxidase regeneration (2009), Biores. Technol., 100, 5566-5573.
[Spadiut 2009a] Spadiut, O.; Radakovits, K.; Pisanelli, I.; Salaheddin, C.; Yamabhai, M.; Tan, T.C.; Divne, C.; Haltrich, D. A thermostable triple mutant of pyranose 2-oxidase from Trametes multicolor with improved properties for biotechnological applications (2009), Biotechnol. J., 4, 525-534.
[Salaheddin 2009] Salaheddin, C.; Spadiut, O.; Ludwig, R.; Tan, T.C.; Divne, C.; Haltrich, D.; Peterbauer, C. Probing active-site residues of pyranose 2-oxidase from Trametes multicolor by semi-rational protein design (2009), Biotechnol. J., 4, 535-543.
[Dietrich 2009] Dietrich, D.; Crooks, C. Gene cloning and heterologous expression of pyranose 2-oxidase from the brown-rot fungus, Gloeophyllum trabeum (2009), Biotechnol. Lett., 31, 1223-1228.
[Spadiut 2009b] Spadiut, O.; Leitner, C.; Salaheddin, C.; Varga, B.; Vertessy, B.G.; Tan, T.C.; Divne, C.; Haltrich, D. Improving thermostability and catalytic activity of pyranose 2-oxidase from Trametes multicolor by rational and semi-rational design (2009), FEBS J., 276, 776-792.
[Spadiut 2009c] Spadiut, O.; Pisanelli, I.; Maischberger, T.; Peterbauer, C.; Gorton, L.; Chaiyen, P.; Haltrich, D. Engineering of pyranose 2-oxidase: improvement for biofuel cell and food applications through semi-rational protein design (2009), J. Biotechnol., 139, 250-257.
[Sucharitakul 2010] Sucharitakul, J.; Wongnate, T.; Chaiyen, P. Kinetic isotope effects on the noncovalent flavin mutant protein of pyranose 2-oxidase reveal insights into the flavin reduction mechanism (2010), Biochemistry, 49, 3753-3765.
[Spadiut 2010a] Spadiut, O.; Tan, T.C.; Pisanelli, I.; Haltrich, D.; Divne, C. Importance of the gating segment in the substrate-recognition loop of pyranose 2-oxidase (2010), FEBS J., 277, 2892-2909.
[Spadiut 2010b] Spadiut, O.; Nguyen, T.T.; Haltrich, D. Thermostable variants of pyranose 2-oxidase showing altered substrate selectivity for glucose and galactose (2010), J. Agric. Food Chem., 58, 3465-3471.
[Pitsawong 2010] Pitsawong, W.; Sucharitakul, J.; Prongjit, M.; Tan, T.C.; Spadiut, O.; Haltrich, D.; Divne, C.; Chaiyen, P. A conserved active-site threonine is important for both sugar and flavin oxidations of pyranose 2-oxidase (2010), J. Biol. Chem., 285, 9697-9705.
[Tan 2010] Tan, T.C.; Pitsawong, W.; Wongnate, T.; Spadiut, O.; Haltrich, D.; Chaiyen, P.; Divne, C. H-bonding and positive charge at the N5/O4 locus are critical for covalent flavin attachment in trametes pyranose 2-oxidase (2010), J. Mol. Biol., 402, 578-594.
[Koths 1992] Koths, K.; Halenbeck, R.; Moreland, M. Synthesis of the antibiotic cortalcerone from D-glucose using pyranose 2-oxidase and a novel fungal enzyme, aldos-2-ulose dehydratase (1992), Carbohydr. Res., 232, 59-75.
[Pisanelli 2012] Pisanelli, I.; Wuehrer, P.; Reyes-Dominguez, Y.; Spadiut, O.; Haltrich, D.; Peterbauer, C. Heterologous expression and biochemical characterization of novel pyranose 2-oxidases from the ascomycetes Aspergillus nidulans and Aspergillus oryzae (2012), Appl. Microbiol. Biotechnol., 93, 1157-1166.
[Prongjit 2013] Prongjit, M.; Sucharitakul, J.; Palfey, B.A.; Chaiyen, P. Oxidation mode of pyranose 2-oxidase is controlled by pH (2013), Biochemistry, 52, 1437-1445.
[Wongnate 2011] Wongnate, T.; Sucharitakul, J.; Chaiyen, P. Identification of a catalytic base for sugar oxidation in the pyranose 2-oxidase reaction (2011), ChemBioChem, 12, 2577-2586.
[Wongnate 2013] Wongnate, T.; Chaiyen, P. The substrate oxidation mechanism of pyranose 2-oxidase and other related enzymes in the glucose-methanol-choline superfamily (2013), FEBS J., 280, 3009-3027.
[Tan 2011] Tan, T.C.; Haltrich, D.; Divne, C. Regioselective control of beta-D-glucose oxidation by pyranose 2-oxidase is intimately coupled to conformational degeneracy (2011), J. Mol. Biol., 409, 588-600.
[Taniguchi 2012] Taniguchi, S.; Chosrowjan, H.; Wongnate, T.; Sucharitakul, J.; Chaiyen, P.; Tanaka, F. Ultrafast fluorescence dynamics of flavin adenine dinucleotide in pyranose 2-oxidases variants and their complexes with acetate: conformational heterogeneity with different dielectric constants (2012), J. Photochem. Photobiol. A, 245, 33-42.
[Brugger 2016] Brugger, D.; Suetzl, L.; Zahma, K.; Haltrich, D.; Peterbauer, C.K.; Stoica, L. Electrochemical characterization of the pyranose 2-oxidase variant N593C shows a complete loss of the oxidase function with full preservation of substrate (dehydrogenase) activity (2016), Phys. Chem. Chem. Phys., 18, 32072-32077.
[Halada 2016] Halada, P.; Brugger, D.; Volc, J.; Peterbauer, C.K.; Leitner, C.; Haltrich, D. Oxidation of Phe454 in the gating segment inactivates Trametes multicolor pyranose oxidase during substrate turnover (2016), PLoS ONE, 11, e0148108.
[Brugger 2014] Brugger, D.; Krondorfer, I.; Shelswell, C.; Huber-Dittes, B.; Haltrich, D.; Peterbauer, C.K. Engineering pyranose 2-oxidase for modified oxygen reactivity (2014), PLoS ONE, 9, e109242.
[Tan 2014] Tan, T.C.; Spadiut, O.; Gandini, R.; Haltrich, D.; Divne, C. Structural basis for binding of fluorinated glucose and galactose to Trametes multicolor pyranose 2-oxidase variants with improved galactose conversion (2014), PLoS ONE, 9, e86736.
[Ai 2014] Ai, M.; Wang, F.; Zhang, Y.; Huang, F. Purification of pyranose oxidase from the white rot fungus Irpex lacteus and its cooperation with laccase in lignin degradation (2014), Process Biochem., 49, 2191-2198.
[Volc 1996] Volc, J.; Kubatova, E.; Daniel, G.; Prikrylova, V. Only C-2 specific glucose oxidase activity is expressed in ligninolytic cultures of the white rot fungus Phanerochaete chrysosporium (1996), Arch. Microbiol., 165, 421-424 .
[Li 2018] Li, M.; Deng, H.; Ma, R.; Luo, H.; Yao, B.; Su, X. Biochemical and mutational analyses of a Trametes pyranose oxidase and comparison of its mutants in breadmaking (2018), AMB Express, 8, 38 .
[Abrera 2020] Abrera, A.; Chang, H.; Kracher, D.; Ludwig, R.; Haltrich, D. Characterization of pyranose oxidase variants for bioelectrocatalytic applications (2020), Biochim. Biophys. Acta, 1868, 140335 .